Lipoprotein biosynthesis (diacylglyceryl transfer) in Ehrlichia ruminantium (strain Gardel)

Class: Protein modification

Member: Phosphatidylglycerol--prolipoprotein diacylglyceryl transferase, gene lgt (ERGA_CDS_08860), UniProt Q5FGK0, EC 2.5.1.145
  L-cysteinyl-[prolipoprotein] + a 1,2-diacyl-sn-glycero-3-phospho-(1'-sn-glycerol) = an S-1,2-diacyl-sn-glyceryl-L-cysteinyl-[prolipoprotein] + sn-glycerol 1-phosphate + H(+) [RHEA:56712]
  Location: Cell inner membrane; Multi-pass membrane protein
  Evidence for the pathway: by sequence model
